RALTA_A0216 regulon
Ralstonia metallidurans CH34, RegPrecise 3

Regulator family: GntR/MocR
Regulator locus tag: Rmet_0208
Regulog: RALTA_A0216 - Ralstonia
Regulator type: Transcription factor
Size: 1 genes in 1 operons
Method: comparative genomics reconstruction; positions are relative to the first gene's start codon

Regulated operons:
Operon PF11142
  Site: AACTGTCAGC-(8)-CTGAACAGTT-(7)-AACTGTTCGG-(0)-AACTGTGCAT at -144 (score 20.3)
  PF11142 (Rmet_0209): Protein of unknown function DUF2917
